Text mining of the figure suggests these Homo sapiens genes: LBP, CD14, TLR5, MYD88, MAL, TLR4, TLR9, IRAK4, TLR3, IRAK2, TRAF6, TRAF3, IRF3, IRF7

Caption: Toll-like receptor signalling. Toll-like receptors (TLRs) are type I transmembrane proteins, consisting of a leucine-rich repeat-containing ectodomain involved in pathogen-associated molecular pattern (PAMP) recognition, a transmembrane region and an intracellular portion that harbours a Toll-IL-1 receptor (TIR) domain involved in adapter protein recruitment and the activation of downstream signalling pathways. TLR1, TLR2, TLR4, TLR5 and TLR6 bind to their ligands on the cell surface and recognize microbial membrane components. TLR3, TLR7, TLR8, TLR9 are found in intracellular vesicles and are mainly involved in the recognition of microbial nucleic acids. TLR signalling is initiated by ligand-induced receptor dimerization and TIR engagement with the adapter proteins MyD88 or TRIF. TLR4 localises from the cell membrane to endosomes to change signalling through MyD88 to TRIF. MyD88 is a central TLR adapter protein utilized by all TLRs, with the exception of TLR3, and transmits signals that result in the induction of inflammatory cytokines. The association between a TLR and MyD88 recruits members of the IRAK family. IRAK1 and IRAK4 are sequentially phosphorylated and dissociated from MyD88. This results in the activation of TRAF6, which in turn activates TAK1. TAK1 activates the IKK complex. In most resting cells, NF-κB is bound to the inhibitory IκB proteins (IκBα and IκBβ) in the cytoplasm. Upon activation of the IKK complex, IĸB becomes phosphorylated and degraded, thus releasing NF-κB for translocation to the nucleus, where it interacts with promoters harboring ĸB binding elements. In addition, TAK1 stimulation results in the induction of MAP kinases kinases (MKKs) that activate p38, JNK and ERK, resulting in the subsequent activation of AP-1. In the case of TLR4, and to a lesser extent TLR2, the activation of this pathway involves the bridging adapter protein MAL, which links MyD88 to the TLR. The adapter protein TRIF is involved in the MyD88-independent TLR4 pathway, as well as the TLR3 signalling pathway. TRAM links TRIF to TLR4. Endosomal TLR-mediated signalling leads to the induction of type I interferon through the activation of the transcription factors IRF3 and IRF7.
Paper: Role of Toll-like receptors in Helicobacter pylori infection and immunity. Sinéad M Smith. World J Gastrointest Pathophysiol. 2014 Aug 15;5(3):133-146. PMC4133513, F1
Pathway figure: Toll-like receptor signalling
